Pathway: malonyl-CoA biosynthesis
Organism: Hirschia baltica (strain ATCC 49814 / DSM 5838 / IFAM 1418)

Class: Lipid metabolism

Sub-pathway: malonyl-CoA from acetyl-CoA
Step 1 of 1: Acetyl-coenzyme A carboxylase carboxyl transferase subunit beta, gene accD (Hbal_2343), UniProt C6XMV9, EC 2.1.3.15
  N(6)-carboxybiotinyl-L-lysyl-[protein] + acetyl-CoA = N(6)-biotinyl-L-lysyl-[protein] + malonyl-CoA [RHEA:54728]
  Location: Cytoplasm
  Evidence for the pathway: by sequence model
